Curated chemical-gene interactions, Comparative Toxicogenomics Database (part 4 of 7)
Organism: Homo sapiens

- the compound promotes the reaction [Mustard Gas results in increased expression of LORICRIN protein] (PMID 21524694)
- the compound inhibits the reaction [Tetradecanoylphorbol Acetate results in increased expression of MAP1LC3B protein] (PMID 20479004)
- the compound inhibits the reaction [bisphenol A results in increased expression of MAP1LC3B2 mRNA] (PMID 34439521)
- the compound inhibits the reaction [Arsenic Trioxide promotes the reaction [Tretinoin results in increased phosphorylation of and results in increased activity of MAP2K1 protein]] (PMID 20615082)
- the compound inhibits the reaction [bicalutamide results in increased phosphorylation of and results in increased activity of MAP2K1 protein] (PMID 15466214)
- the compound inhibits the reaction [Dasatinib results in increased phosphorylation of MAP2K1 protein] (PMID 23825585)
- the compound inhibits the reaction [Dihydrotestosterone results in increased phosphorylation of and results in increased activity of MAP2K1 protein] (PMID 15466214)
- the compound inhibits the reaction [Tretinoin results in increased phosphorylation of and results in increased activity of MAP2K1 protein] (PMID 20615082)
- [the compound results in decreased activity of MAP2K1 protein] affects the reaction [SOD2 protein results in decreased susceptibility to Doxorubicin] (PMID 18594523)
- [the compound results in decreased activity of MAP2K1 protein] affects the reaction [SOD2 protein results in decreased susceptibility to Paclitaxel] (PMID 18594523)
- [the compound results in decreased activity of MAP2K1 protein] inhibits the reaction [cobaltous chloride results in increased activity of [MAPK1 protein co-treated with MAPK3 protein]] (PMID 14536030)
- [the compound results in decreased activity of MAP2K1 protein] inhibits the reaction [Tetradecanoylphorbol Acetate results in increased abundance of Reactive Oxygen Species] (PMID 16945329)
- [the compound results in decreased activity of MAP2K1 protein] inhibits the reaction [Tetradecanoylphorbol Acetate results in increased expression of PPARG protein] (PMID 16945329)
- [the compound results in decreased activity of MAP2K1 protein] which results in decreased susceptibility to cobaltous chloride (PMID 14536030)
- the compound inhibits the reaction [Arsenic Trioxide promotes the reaction [Tretinoin results in increased phosphorylation of and results in increased activity of MAP2K2 protein]] (PMID 20615082)
- the compound inhibits the reaction [Arsenic Trioxide results in increased phosphorylation of and results in increased activity of MAP2K2 protein] (PMID 20615082)
- the compound inhibits the reaction [bicalutamide results in increased phosphorylation of and results in increased activity of MAP2K2 protein] (PMID 15466214)
- the compound inhibits the reaction [Dihydrotestosterone results in increased phosphorylation of and results in increased activity of MAP2K2 protein] (PMID 15466214)
- the compound inhibits the reaction [Tretinoin results in increased phosphorylation of and results in increased activity of MAP2K2 protein] (PMID 20615082)
- the compound inhibits the reaction [Arsenic Trioxide results in increased phosphorylation of and results in increased activity of MAP2K3 protein] (PMID 20615082)
- [the compound co-treated with T0901317] inhibits the reaction [Emodin results in increased phosphorylation of MAPK1 protein] (PMID 26972667)
- the compound inhibits the reaction [1,2-naphthoquinone results in increased phosphorylation of MAPK1 protein] (PMID 24067727)
- the compound inhibits the reaction [1-(4-(6-bromobenzo(1,3)dioxol-5-yl)-3a,4,5,9b-tetrahydro-3H-cyclopenta(c)quinolin-8-yl)ethanone results in increased phosphorylation of MAPK1 protein] (PMID 22453024)
- the compound inhibits the reaction [1-Methyl-4-phenylpyridinium results in increased phosphorylation of MAPK1 protein] (PMID 26364587)
- the compound inhibits the reaction [2,3,5-(triglutathion-S-yl)hydroquinone results in increased phosphorylation of and results in increased activity of MAPK1 protein] (PMID 21135414)
- the compound inhibits the reaction [2-tert-butylhydroquinone results in increased phosphorylation of MAPK1 protein] (PMID 24830941)
- the compound inhibits the reaction [3,3'-diindolylmethane results in decreased phosphorylation of MAPK1 protein] (PMID 22290291)
- the compound inhibits the reaction [4-(3,5-dimethoxystyryl)phenyl acetate results in increased phosphorylation of MAPK1 protein] (PMID 26138072)
- the compound inhibits the reaction [Acetaldehyde results in increased phosphorylation of and results in increased activity of MAPK1 protein] (PMID 17030193)
- the compound inhibits the reaction [Acetaldehyde results in increased phosphorylation of MAPK1 protein] (PMID 11343241)
- the compound inhibits the reaction [acetochlor results in increased phosphorylation of MAPK1 protein] (PMID 25291404)
- the compound inhibits the reaction [Acetylcysteine results in increased activity of and results in increased phosphorylation of MAPK1 protein] (PMID 21055460)
- the compound inhibits the reaction [Acetylcysteine results in increased phosphorylation of and results in increased activity of MAPK1 protein] (PMID 21135414)
- the compound inhibits the reaction [Acrolein results in increased phosphorylation of MAPK1 protein] (PMID 15531749)
- the compound inhibits the reaction [Acrylonitrile results in increased phosphorylation of MAPK1 protein] (PMID 17080406)
- the compound inhibits the reaction [Aflatoxin B1 results in increased phosphorylation of MAPK1 protein] (PMID 34396909)
- the compound inhibits the reaction [anandamide results in increased phosphorylation of and results in increased activity of MAPK1 protein] (PMID 19477951)
- the compound inhibits the reaction [Anisomycin results in increased phosphorylation of MAPK1 protein] (PMID 12660819)
- the compound inhibits the reaction [[Arsenic Trioxide co-treated with Tetradecanoylphorbol Acetate] results in increased phosphorylation of and results in increased activity of MAPK1 protein] (PMID 14610070)
- the compound inhibits the reaction [Arsenic Trioxide results in increased phosphorylation of and results in increased activity of MAPK1 protein] (PMID 20615082)
- the compound inhibits the reaction [Arsenic Trioxide results in increased phosphorylation of MAPK1 protein] (PMID 16283431, 16328441)
- the compound inhibits the reaction [arsenite results in increased phosphorylation of and results in increased activity of MAPK1 protein] (PMID 16008523)
- the compound inhibits the reaction [Asbestos, Crocidolite results in increased phosphorylation of MAPK1 protein] (PMID 16908449, 16966607, 22573546)
- the compound inhibits the reaction [Atrazine results in increased phosphorylation of MAPK1 protein] (PMID 25616260)
- the compound inhibits the reaction [Azathioprine promotes the reaction [MAPK1 protein binds to TSC2 protein]] (PMID 23958494)
- the compound inhibits the reaction [Azathioprine results in increased phosphorylation of MAPK1 protein] (PMID 23958494)
- the compound inhibits the reaction [Benzo(a)pyrene results in increased phosphorylation of MAPK1 protein] (PMID 26359795)
- the compound inhibits the reaction [bicalutamide results in increased phosphorylation of and results in increased activity of MAPK1 protein] (PMID 15466214)
- the compound inhibits the reaction [bisphenol A results in increased phosphorylation of MAPK1 protein] (PMID 18544561, 20875696, 22552965)
- the compound inhibits the reaction [butylbenzyl phthalate results in increased phosphorylation of MAPK1 protein] (PMID 27129165)
- the compound inhibits the reaction [[Cadmium Chloride results in increased abundance of Cadmium] which results in increased phosphorylation of MAPK1 protein] (PMID 33818655)
- the compound inhibits the reaction [Cadmium Chloride results in increased phosphorylation of and results in increased activity of MAPK1 protein] (PMID 27071941)
- the compound inhibits the reaction [Cadmium Chloride results in increased phosphorylation of MAPK1 protein] (PMID 21697648, 25744307, 30682495)
- the compound inhibits the reaction [Capsaicin results in increased phosphorylation of MAPK1 protein] (PMID 19059400, 21474332)
- the compound inhibits the reaction [Cholesterol, HDL results in increased phosphorylation of and results in increased activity of MAPK1 protein] (PMID 12821261)
- the compound inhibits the reaction [Cisplatin results in increased phosphorylation of and results in increased activity of MAPK1 protein] (PMID 12663670)
- the compound inhibits the reaction [Cisplatin results in increased phosphorylation of MAPK1 protein] (PMID 15843040)
- the compound inhibits the reaction [[Clioquinol co-treated with Copper] results in increased phosphorylation of MAPK1 protein] (PMID 16648635)
- the compound inhibits the reaction [Copper results in increased phosphorylation of MAPK1 protein] (PMID 15880691)
- the compound inhibits the reaction [Copper Sulfate results in increased phosphorylation of MAPK1 protein] (PMID 10564177)
- the compound inhibits the reaction [cotylenin A promotes the reaction [lithocholic acid acetate results in increased phosphorylation of and results in increased activity of MAPK1 protein]] (PMID 18242698)
- the compound inhibits the reaction [cyanoginosin LR results in increased phosphorylation of MAPK1 protein] (PMID 21983652)
- the compound inhibits the reaction [Dasatinib results in increased phosphorylation of MAPK1 protein] (PMID 23825585)
- the compound inhibits the reaction [DDT results in increased phosphorylation of MAPK1 protein] (PMID 31724279)
- the compound inhibits the reaction [diepoxybutane results in increased phosphorylation of MAPK1 protein] (PMID 29405768)
- the compound inhibits the reaction [Dihydrotestosterone results in increased phosphorylation of and results in increased activity of MAPK1 protein] (PMID 15466214)
- the compound inhibits the reaction [Doxorubicin results in increased phosphorylation of and results in increased activity of MAPK1 protein] (PMID 17526808)
- the compound inhibits the reaction [dracorhodin analog results in increased phosphorylation of MAPK1 protein] (PMID 16864444)
- the compound inhibits the reaction [Dronabinol results in increased phosphorylation of MAPK1 protein] (PMID 29285308)
- the compound inhibits the reaction [Emodin results in increased phosphorylation of MAPK1 protein] (PMID 26972667)
- the compound inhibits the reaction [Endosulfan results in increased phosphorylation of MAPK1 protein] (PMID 32044604)
- the compound inhibits the reaction [Estradiol results in increased phosphorylation of and results in increased activity of MAPK1 protein] (PMID 17689939, 27071941)
- the compound inhibits the reaction [Estradiol results in increased phosphorylation of MAPK1 protein] (PMID 15930183, 18544561, 20875696)
- the compound inhibits the reaction [Estrone results in increased phosphorylation of MAPK1 protein] (PMID 21767602)
- the compound inhibits the reaction [Ethanol results in increased phosphorylation of MAPK1 protein] (PMID 18295389)
- the compound inhibits the reaction [euscaphic acid promotes the reaction [Oxygen deficiency results in increased phosphorylation of MAPK1 protein]] (PMID 32298737)
- the compound inhibits the reaction [Fenretinide results in increased phosphorylation of MAPK1 protein] (PMID 16407847)
- the compound inhibits the reaction [Formaldehyde results in increased phosphorylation of MAPK1 protein] (PMID 22138297)
- the compound inhibits the reaction [FSL-1 lipoprotein, synthetic results in increased phosphorylation of MAPK1 protein] (PMID 25200491)
- the compound inhibits the reaction [Genistein results in increased phosphorylation of MAPK1 protein] (PMID 19038232)
- the compound inhibits the reaction [Gentamicins results in increased phosphorylation of and results in increased activity of MAPK1 protein] (PMID 17537980)
- the compound inhibits the reaction [Glycochenodeoxycholic Acid results in increased activity of MAPK1 protein] (PMID 21507240)
- the compound inhibits the reaction [Homocysteine results in increased phosphorylation of MAPK1 protein] (PMID 16251475)
- the compound inhibits the reaction [Humic Substances results in increased phosphorylation of MAPK1 protein] (PMID 19686714)
- the compound inhibits the reaction [Hydrogen Peroxide results in increased phosphorylation of and results in increased activity of MAPK1 protein] (PMID 10640773)
- the compound inhibits the reaction [Hydrogen Peroxide results in increased phosphorylation of MAPK1 protein] (PMID 19699794)
- the compound inhibits the reaction [hydroquinone results in increased phosphorylation of and results in increased activity of MAPK1 protein] (PMID 15129224)
- the compound inhibits the reaction [Iloprost results in increased phosphorylation of and results in increased activity of MAPK1 protein] (PMID 16373414)
- the compound inhibits the reaction [lead acetate results in increased phosphorylation of and results in increased activity of MAPK1 protein] (PMID 11861786)
- the compound inhibits the reaction [lead acetate results in increased phosphorylation of MAPK1 protein] (PMID 15302094)
- the compound inhibits the reaction [lead nitrate results in increased phosphorylation of MAPK1 protein] (PMID 20850495)
- the compound inhibits the reaction [Lead results in increased phosphorylation of MAPK1 protein] (PMID 24106166)
- the compound inhibits the reaction [lipopolysaccharide, Escherichia coli O111 B4 results in increased phosphorylation of MAPK1 protein] (PMID 15302094, 21436242)
- the compound inhibits the reaction [Lipopolysaccharides results in increased phosphorylation of MAPK1 protein] (PMID 22226621)
- the compound inhibits the reaction [[LM-1685 co-treated with carboxyamido-triazole] results in increased activity of MAPK1 protein] (PMID 15867384)
- the compound inhibits the reaction [Luteolin results in increased phosphorylation of MAPK1 protein] (PMID 27474067)
- the compound inhibits the reaction [mancozeb results in increased activity of MAPK1 protein] (PMID 21375462)
- the compound inhibits the reaction [Methylmercury Compounds results in increased activity of MAPK1 protein] (PMID 15712295)
- the compound inhibits the reaction [N-(2-cyclohexyloxy-4-nitrophenyl)methanesulfonamide results in increased phosphorylation of MAPK1 protein] (PMID 16376453)
- the compound inhibits the reaction [naringin results in increased phosphorylation of MAPK1 protein] (PMID 18296682)
- the compound inhibits the reaction [Neomycin results in increased phosphorylation of and results in increased activity of MAPK1 protein] (PMID 17537980)
- the compound inhibits the reaction [nimesulide results in increased phosphorylation of MAPK1 protein] (PMID 16376453)
- the compound inhibits the reaction [Nocodazole results in increased phosphorylation of and results in increased activity of MAPK1 protein] (PMID 15907805)
- the compound inhibits the reaction [ochratoxin A results in increased phosphorylation of MAPK1 protein] (PMID 22230261)
- the compound inhibits the reaction [o,p'-DDT results in increased phosphorylation of MAPK1 protein] (PMID 20678559)
- the compound inhibits the reaction [Oxidopamine results in increased phosphorylation of MAPK1 protein] (PMID 33486071)
- the compound inhibits the reaction [Oxygen deficiency results in increased phosphorylation of MAPK1 protein] (PMID 32298737)
- the compound inhibits the reaction [Particulate Matter affects the localization of MAPK1 protein modified form] (PMID 19337515)
- the compound inhibits the reaction [Phosphates results in increased phosphorylation of MAPK1 protein] (PMID 16763222)
- the compound inhibits the reaction [Phytic Acid inhibits the reaction [Glucose results in increased phosphorylation of MAPK1 protein]] (PMID 38000455)
- the compound inhibits the reaction [Plant Extracts results in increased phosphorylation of MAPK1 protein] (PMID 21297082)
- the compound inhibits the reaction [Polymyxin B results in increased phosphorylation of and results in increased activity of MAPK1 protein] (PMID 15671028)
- the compound inhibits the reaction [potassium chromate(VI) results in increased phosphorylation of MAPK1 protein] (PMID 10910949)
- the compound inhibits the reaction [pterostilbene results in increased phosphorylation of MAPK1 protein] (PMID 26138072)
- the compound inhibits the reaction [Pt(O,O'-acac)(gamma-acac)(DMS) results in increased phosphorylation of MAPK1 protein] (PMID 21420390)
- [the compound inhibits the reaction [Pt(O,O'-acac)(gamma-acac)(DMS) results in increased phosphorylation of MAPK1 protein]] which results in decreased susceptibility to Pt(O,O'-acac)(gamma-acac)(DMS) (PMID 21420390)
- the compound inhibits the reaction [puag-haad results in increased phosphorylation of MAPK1 protein] (PMID 26102008)
- the compound inhibits the reaction [Quercetin results in increased expression of MAPK1 protein modified form] (PMID 24102669)
- the compound inhibits the reaction [Quercetin results in increased phosphorylation of MAPK1 protein] (PMID 14688022, 18377872, 21165570)
- the compound inhibits the reaction [quinone results in increased phosphorylation of and results in increased activity of MAPK1 protein] (PMID 15795063)
- the compound inhibits the reaction [Resveratrol affects the localization of MAPK1 protein] (PMID 18446786)
- the compound inhibits the reaction [Resveratrol results in increased activity of MAPK1 protein] (PMID 18446786)
- the compound inhibits the reaction [Resveratrol results in increased expression of MAPK1 protein modified form] (PMID 18446786)
- the compound inhibits the reaction [Resveratrol results in increased phosphorylation of and results in increased activity of MAPK1 protein] (PMID 17689939, 20082299, 20696143)
- the compound inhibits the reaction [Resveratrol results in increased phosphorylation of and results in increased localization of and results in increased activity of MAPK1 protein] (PMID 11889192)
- the compound inhibits the reaction [Resveratrol results in increased phosphorylation of MAPK1 protein] (PMID 16814113, 17554206, 29242151)
- the compound inhibits the reaction [sanguinarine results in increased phosphorylation of MAPK1 protein] (PMID 19135517)
- the compound inhibits the reaction [sodium arsenite results in increased activity of MAPK1 protein] (PMID 15028728, 9442025)
- the compound inhibits the reaction [sodium arsenite results in increased expression of MAPK1 mRNA] (PMID 35142421)
- the compound inhibits the reaction [sodium arsenite results in increased phosphorylation of and results in increased activity of MAPK1 protein] (PMID 20654705, 27071941)
- the compound inhibits the reaction [sodium arsenite results in increased phosphorylation of MAPK1 protein] (PMID 10564177, 12482858, 12660819)
- the compound inhibits the reaction [sodium chromate(VI) results in increased phosphorylation of MAPK1 protein] (PMID 14971655)
- the compound inhibits the reaction [Sodium Dodecyl Sulfate results in increased phosphorylation of MAPK1 protein] (PMID 31734321)
- the compound inhibits the reaction [Sodium Fluoride results in increased phosphorylation of MAPK1 protein] (PMID 19376214)
- the compound inhibits the reaction [Tamoxifen results in increased phosphorylation of and results in increased activity of MAPK1 protein] (PMID 20211987)
- the compound inhibits the reaction [[Tetradecanoylphorbol Acetate co-treated with Calcimycin] results in increased phosphorylation of MAPK1 protein] (PMID 19416633)
- the compound inhibits the reaction [Tetradecanoylphorbol Acetate results in increased activity of MAPK1 protein] (PMID 9545260)
- the compound inhibits the reaction [Tetradecanoylphorbol Acetate results in increased phosphorylation of and results in increased activity of MAPK1 protein] (PMID 16091123)
- the compound inhibits the reaction [Tetradecanoylphorbol Acetate results in increased phosphorylation of MAPK1 protein] (PMID 12781867, 18628248, 19945525)
- the compound inhibits the reaction [TGFB1 protein results in increased phosphorylation of and results in increased activity of MAPK1 protein] (PMID 16361081)
- the compound inhibits the reaction [TNF protein results in increased phosphorylation of MAPK1 protein] (PMID 15322261)
- the compound inhibits the reaction [Tobacco Smoke Pollution results in increased phosphorylation of MAPK1 protein] (PMID 21544845)
- the compound inhibits the reaction [tormentic acid promotes the reaction [Oxygen deficiency results in increased phosphorylation of MAPK1 protein]] (PMID 32298737)
- the compound inhibits the reaction [Tretinoin results in increased phosphorylation of MAPK1 protein] (PMID 16149052)
- the compound inhibits the reaction [tributyltin results in increased activity of MAPK1 protein] (PMID 18989867)
- the compound inhibits the reaction [tributyltin results in increased phosphorylation of MAPK1 protein] (PMID 23523586)
- the compound inhibits the reaction [Trp-Lys-Tyr-Met-Val-Met results in increased phosphorylation of MAPK1 protein] (PMID 34144024)
- the compound inhibits the reaction [Uridine Triphosphate results in increased phosphorylation of and results in increased activity of MAPK1 protein] (PMID 16674924)
- the compound inhibits the reaction [[Uridine Triphosphate results in increased phosphorylation of and results in increased activity of MAPK1 protein] which results in increased abundance of Arachidonic Acids] (PMID 16674924)
- the compound inhibits the reaction [Ursodeoxycholic Acid results in increased phosphorylation of MAPK1 protein] (PMID 24312631)
- the compound inhibits the reaction [vanadyl sulfate results in increased phosphorylation of MAPK1 protein] (PMID 10564177)
- the compound inhibits the reaction [withaferin A results in increased phosphorylation of MAPK1 protein] (PMID 24019090)
- the compound inhibits the reaction [Zinc results in increased phosphorylation of MAPK1 protein] (PMID 15880691)
- the compound inhibits the reaction [Zinc Sulfate results in increased phosphorylation of MAPK1 protein] (PMID 10564177, 15355987)
- the compound promotes the reaction [CD 437 results in decreased phosphorylation of and results in decreased activity of MAPK1 protein] (PMID 15020266)
- [[the compound results in decreased activity of MAPK1 protein] co-treated with [the compound results in decreased activity of MAPK3 protein]] results in decreased susceptibility to surfactin peptide (PMID 19954742)
- [the compound results in decreased activity of [MAPK1 protein co-treated with MAPK3 protein]] which results in decreased susceptibility to Cadmium Chloride (PMID 19327394)
- [the compound results in decreased activity of [MAPK1 protein co-treated with MAPK3 protein]] which results in decreased susceptibility to Mercuric Chloride (PMID 19327394)
- [the compound results in decreased activity of [MAPK3 protein co-treated with MAPK1 protein]] which results in decreased susceptibility to lipopolysaccharide, Escherichia coli O111 B4 (PMID 12794122)
- the compound results in decreased phosphorylation of and results in decreased activity of MAPK1 protein (PMID 15064713)
- NRG1 protein alternative form inhibits the reaction [the compound results in decreased phosphorylation of and results in decreased activity of MAPK1 protein] (PMID 15231676)
- [tamibarotene co-treated with the compound] results in decreased phosphorylation of and results in decreased activity of MAPK1 protein (PMID 15020266)
- [U 0126 co-treated with the compound] inhibits the reaction [tributyltin results in increased activity of MAPK1 protein] (PMID 18989867)
- [the compound co-treated with T0901317] inhibits the reaction [Emodin results in increased phosphorylation of MAPK3 protein] (PMID 26972667)
- the compound inhibits the reaction [1,2-naphthoquinone results in increased phosphorylation of MAPK3 protein] (PMID 24067727)
- the compound inhibits the reaction [1-(4-(6-bromobenzo(1,3)dioxol-5-yl)-3a,4,5,9b-tetrahydro-3H-cyclopenta(c)quinolin-8-yl)ethanone results in increased phosphorylation of MAPK3 protein] (PMID 22453024)
- the compound inhibits the reaction [1-Methyl-4-phenylpyridinium results in increased phosphorylation of MAPK3 protein] (PMID 26364587)
- the compound inhibits the reaction [2,3,5-(triglutathion-S-yl)hydroquinone results in increased phosphorylation of and results in increased activity of MAPK3 protein] (PMID 21135414)
- the compound inhibits the reaction [2-tert-butylhydroquinone results in increased phosphorylation of MAPK3 protein] (PMID 24830941)
- the compound inhibits the reaction [3,3'-diindolylmethane results in decreased phosphorylation of MAPK3 protein] (PMID 22290291)
- the compound inhibits the reaction [4-(3,5-dimethoxystyryl)phenyl acetate results in increased phosphorylation of MAPK3 protein] (PMID 26138072)
- the compound inhibits the reaction [Acetaldehyde results in increased phosphorylation of and results in increased activity of MAPK3 protein] (PMID 17030193)
- the compound inhibits the reaction [Acetaldehyde results in increased phosphorylation of MAPK3 protein] (PMID 11343241)
- the compound inhibits the reaction [acetochlor results in increased phosphorylation of MAPK3 protein] (PMID 25291404)
- the compound inhibits the reaction [Acetylcysteine results in increased activity of and results in increased phosphorylation of MAPK3 protein] (PMID 21055460)
- the compound inhibits the reaction [Acetylcysteine results in increased phosphorylation of and results in increased activity of MAPK3 protein] (PMID 21135414)
- the compound inhibits the reaction [Acrolein results in increased phosphorylation of MAPK3 protein] (PMID 15531749)
- the compound inhibits the reaction [Acrylonitrile results in increased phosphorylation of MAPK3 protein] (PMID 17080406)
- the compound inhibits the reaction [Aflatoxin B1 results in increased phosphorylation of MAPK3 protein] (PMID 34396909)
- the compound inhibits the reaction [anandamide results in increased phosphorylation of and results in increased activity of MAPK3 protein] (PMID 19477951)
- the compound inhibits the reaction [Anisomycin results in increased phosphorylation of MAPK3 protein] (PMID 12660819)
- the compound inhibits the reaction [[Arsenic Trioxide co-treated with Tetradecanoylphorbol Acetate] results in increased phosphorylation of and results in increased activity of MAPK3 protein] (PMID 14610070)
- the compound inhibits the reaction [Arsenic Trioxide results in increased phosphorylation of and results in increased activity of MAPK3 protein] (PMID 20615082)
- the compound inhibits the reaction [Arsenic Trioxide results in increased phosphorylation of MAPK3 protein] (PMID 16283431, 16328441)
- the compound inhibits the reaction [arsenite results in increased phosphorylation of and results in increased activity of MAPK3 protein] (PMID 16008523)
- the compound inhibits the reaction [Asbestos, Crocidolite results in increased phosphorylation of MAPK3 protein] (PMID 16908449, 16966607, 22573546)
- the compound inhibits the reaction [Atrazine results in increased phosphorylation of MAPK3 protein] (PMID 25616260)
- the compound inhibits the reaction [Azathioprine promotes the reaction [MAPK3 protein binds to TSC2 protein]] (PMID 23958494)
- the compound inhibits the reaction [Azathioprine results in increased phosphorylation of MAPK3 protein] (PMID 23958494)
- the compound inhibits the reaction [Benzo(a)pyrene results in increased phosphorylation of MAPK3 protein] (PMID 26359795)
- the compound inhibits the reaction [bicalutamide results in increased phosphorylation of and results in increased activity of MAPK3 protein] (PMID 15466214)
- the compound inhibits the reaction [bisphenol A results in increased phosphorylation of MAPK3 protein] (PMID 18544561, 20875696, 22552965)
- the compound inhibits the reaction [butylbenzyl phthalate results in increased phosphorylation of MAPK3 protein] (PMID 27129165)
- the compound inhibits the reaction [[Cadmium Chloride results in increased abundance of Cadmium] which results in increased phosphorylation of MAPK3 protein] (PMID 33818655)
- the compound inhibits the reaction [Cadmium Chloride results in increased phosphorylation of and results in increased activity of MAPK3 protein] (PMID 27071941)
- the compound inhibits the reaction [Cadmium Chloride results in increased phosphorylation of MAPK3 protein] (PMID 21697648, 25744307, 30682495)

Compound: 2-(2-amino-3-methoxyphenyl)-4H-1-benzopyran-4-one (MeSH C093973)
